TTC9 (tetratricopeptide repeat domain 9)
Signalling relations curated in SPIKE. Organism: Homo sapiens.

- Upstream: MYC inhibits (-) TTC9 by transcription regulation. MYC putative target genes [Zeller 2006, PMID 17093053]